Pathway: phospholipid metabolism
Organism: Caldanaerobacter subterraneus subsp. tengcongensis (strain DSM 15242 / JCM 11007 / NBRC 100824 / MB4) (Thermoanaerobacter tengcongensis)

Class: Lipid metabolism

Member: Phosphate acyltransferase, gene plsX (TTE1476), UniProt Q8R9V6, EC 2.3.1.274
  a fatty acyl-[ACP] + phosphate = an acyl phosphate + holo-[ACP] [RHEA:42292]
  Location: Cytoplasm
  Function: Catalyzes the reversible formation of acyl-phosphate (acyl-PO(4)) from acyl-[acyl-carrier-protein] (acyl-ACP). This enzyme utilizes acyl-ACP as fatty acyl donor, but not acyl-CoA.
  Evidence for the pathway: by sequence model
Member: Glycerol-3-phosphate acyltransferase, gene plsY (TTE1618), UniProt Q8R9J2, EC 2.3.1.275
  an acyl phosphate + sn-glycerol 3-phosphate = a 1-acyl-sn-glycero-3-phosphate + phosphate [RHEA:34075]
  Location: Cell membrane; Multi-pass membrane protein
  Evidence for the pathway: by sequence model
